Purine nucleoside phosphorylase (PNP, UniProt P00491)

Organism: Homo sapiens
EC: 2.4.2.1
Copies in the complex: 3

Reactions catalysed
Adenosine + Phosphate <=> Adenine + Ribose 1-phosphate
Inosine + Phosphate <=> Hypoxanthine + Ribose 1-phosphate
Guanosine + Phosphate <=> Guanine + Ribose 1-phosphate
Niacinamide + Ribose-1-arsenate => Nicotinamide riboside + Phosphoric acid
Nicotinate D-ribonucleoside + Phosphoric acid => Nicotinic acid + Ribose 1-phosphate + Hydrogen Ion
Xanthosine + Phosphate <=> Xanthine + Ribose 1-phosphate
Deoxyguanosine + Phosphate <=> Guanine + Deoxyribose 1-phosphate
Deoxyinosine + Phosphate <=> Hypoxanthine + Deoxyribose 1-phosphate
Deoxyadenosine + Phosphate <=> Adenine + Deoxyribose 1-phosphate
Niacinamide => Nicotinamide riboside
Nicotinate D-ribonucleoside => Nicotinic acid
Arsenate + a purine ribonucleoside => Ribose-1-arsenate + a purine base

Function
The purine nucleoside phosphorylases catalyze the phosphorolytic breakdown of the N-glycosidic bond in the beta-(deoxy)ribonucleoside molecules, with the formation of the corresponding free purine bases and pentose-1-phosphate.